Drug: Oxatomide (JAN/USAN/INN)
KEGG drug D01773
Also called: Celtect (TN)

Properties:
  Formula: C27H30N4O
  Exact mass: 426.2420
  Mol weight: 426.55

Efficacy:
  Antiallergic, Antiasthmatic

Targets:
  ALOX5

Pathways of the targets:
  Arachidonic acid metabolism (hsa00590)

Class:
  Anti-allergic agent
  DG01557  Histamine receptor antagonist
  DG01482  Histamine receptor H1 antagonist
  Dermatological agent
  DG03243  Atopic dermatitis agent

Classification:
  Anatomical Therapeutic Chemical (ATC) classification > R RESPIRATORY SYSTEM > R06 ANTIHISTAMINES FOR SYSTEMIC USE > R06A ANTIHISTAMINES FOR SYSTEMIC USE > R06AE Piperazine derivatives > R06AE06 Oxatomide
  Therapeutic category of drugs in Japan > 4  Agents affecting cellular function > 44  Allergic agents > 449  Miscellaneous > 4490  Miscellaneous
  Drug groups > Anti-allergic agent > DG01557  Histamine receptor antagonist > DG01482  Histamine receptor H1 antagonist
  Drug groups > Dermatological agent > DG03243  Atopic dermatitis agent
  Drug classes > Anti-allergic agent > DG01482  Histamine receptor H1 antagonist
  Drug classes > Dermatological agent > DG03243  Atopic dermatitis agent
  Target-based classification of drugs > Enzymes > Oxidoreductases (EC1) > Dioxygenases > ALOX5

Comment:
  Therapeutic category: 4490
  ATC code: R06AE06
  Product: D01773<JP>

Cross-references:
  CAS: 60607-34-3
  PubChem: 7848836
  LigandBox: D01773
  NIKKAJI: J18.379B
